PCDHA11
Organism: Homo sapiens
Identifier: Q9Y5I1
Protein name: Protocadherin alpha-11

Regulation collected from pathway and interaction resources:
1. PCDHA11 (Protocadherin alpha-11) acts on PCDHA11 [CellChatDB; PMID 32694982, 35253643]
2. Binding partners, no direction known: CRK [DOMINO, SPIKE; PMID 17474147]

Intercellular roles and location: adhesion, cell adhesion, cell surface, cell surface ligand, intracellular, plasma membrane, plasma membrane transmembrane, receptor, transmembrane